Imp3: innate immunity interactions
Curated in InnateDB. Organism: Mus musculus.

Eed physically associates with Imp3 (physical association). coimmunoprecipitation, stem cell, embryo, PMID 24457600